MIBiG BGC0001823: weishanmycin

Organism: Streptomyces sp. CB02120-2 (NCBI taxon 2020327)
Biosynthetic class: NRPS, Type I; PKS
Locus: MF925482.1
Annotation: completeness unknown, quality questionable.

Compounds
weishanmycin

Genes, in cluster order
ATY69607.1 (294 aa, + strand): SAM-dependent methyltransferase. predicted role: biosynthetic, additional
wsmA (ATY69606.1; 219 aa, - strand): Crp/Fnr/Fnr family transcriptional regulator. predicted role: regulatory
wsmB (ATY69605.1; 190 aa, - strand): YdeI-like protein
wsmC (ATY69604.1; 251 aa, - strand): phosphopantetheinyl transferase. predicted role: biosynthetic, additional; domain order ACPS
wsmD (ATY69603.1; 398 aa, + strand): HMG-CoA synthase. predicted role: biosynthetic, additional
wsmE (ATY69602.1; 268 aa, + strand): enoyl-CoA hydratase. predicted role: biosynthetic, additional; domain order ECH
wsmF (ATY69601.1; 290 aa, + strand): acyltransferase. predicted role: biosynthetic; domain order PKS_AT
wsmG (ATY69600.1; 2147 aa, + strand): type I polyketide synthase. predicted role: biosynthetic; domain order PKS_PP - PKS_KS(Trans-AT-KS) - PKS_DHt - PKS_KR - ACP - PKS_KS(Trans-AT-KS)
wsmH (ATY69599.1; 521 aa, + strand): antibiotic efflux protein. predicted role: transport
wsmI (ATY69598.1; 268 aa, + strand): hypothetical protein
wsmJ (ATY69597.1; 773 aa, + strand): acyltransferase/oxidoreductase. predicted role: biosynthetic; domain order PKS_AT
wsmK (ATY69596.1; 302 aa, + strand): hypothetical protein
wsmL (ATY69595.1; 121 aa, - strand): glyoxalase/bleomycin resistance protein
wsmM (ATY69594.1; 236 aa, + strand): N-acetylglucosaminyl deacetylase. predicted role: biosynthetic, additional; domains PIG-L
wsmN (ATY69593.1; 249 aa, - strand): methyltransferase. predicted role: biosynthetic, additional
wsmO (ATY69592.1; 455 aa, - strand): putative alpha/beta hydrolase. predicted role: biosynthetic, additional; domains PF00561
wsmP (ATY69591.1; 83 aa, + strand): peptidyl carrier protein. domain order ACP
wsmQ (ATY69590.1; 526 aa, + strand): adenylation protein. predicted role: biosynthetic, additional; domain order AMP-binding
wsmR (ATY69589.1; 7443 aa, + strand): type I polyketide synthase. predicted role: biosynthetic; domain order PKS_DH - ACP - PKS_KR - PKS_KS(Trans-AT-KS) - PKS_DHt - ECH - PKS_PP - PKS_KS(Trans-AT-KS) - PKS_DH - PKS_KR - cMT - PKS_PP - PKS_KS(Trans-AT-KS) - PKS_DHt - PKS_DH - PKS_KR - PKS_PP - PKS_KS(Trans-AT-KS) - PKS_DHt - PKS_PP - PKS_PP - LPG_synthase_C - Beta_elim_lyase
wsmS (ATY69588.1; 414 aa, + strand): HMG-CoA synthase. predicted role: biosynthetic, additional
wsmT (ATY69587.1; 81 aa, + strand): acyl carrier protein. predicted role: biosynthetic, additional; domain order PP-binding
wsmU (ATY69586.1; 408 aa, + strand): beta-ketoacyl-ACP synthase. predicted role: biosynthetic, additional; domain order PKS_KS(Iterative-KS)
wsmV (ATY69585.1; 251 aa, - strand): type II thioesterase. predicted role: biosynthetic, additional; domain order Thioesterase
wsmW (ATY69584.1; 2244 aa, - strand): hybrid nonribosomal peptide synthetase/type I polyketide synthase. predicted role: biosynthetic; domain order Heterocyclization - AMP-binding - PKS_PP - PKS_KS(Trans-AT-KS)
wsmX (ATY69583.1; 141 aa, - strand): truncated hemoglobin
wsmY (ATY69582.1; 408 aa, + strand): cytochrome P450 oxygenase. predicted role: biosynthetic, additional; domains p450
wsmZ1 (ATY69581.1; 74 aa, + strand): ferredoxin. predicted role: other
wsmZ2 (ATY69580.1; 452 aa, + strand): crotonyl-CoA carboxylase/reductase. predicted role: biosynthetic, additional; domain order PKS_ER
wsmZ3 (ATY69579.1; 330 aa, + strand): ketoacyl-acyl carrier protein synthase III. predicted role: biosynthetic, additional; domains fabH
wsmZ4 (ATY69578.1; 294 aa, + strand): 3-hydroxyacyl-CoA dehydrogenase. predicted role: biosynthetic, additional
ATY69577.1 (475 aa, - strand): peptidase M1

Assembly line
Modules named Unk have no recorded position, so they may be out of order or listed twice.
Module Unk01 on wsmW (NRPS type1): adenylation selecting cysteine [Structure-based inference]
Module Unk02 on wsmQ (NRPS type1): adenylation selecting D-alanine, 1-aminocyclopropane-1-carboxylic acid, glycine, alanine [Structure-based inference; Feeding study; Homology]

References: PMID 29229819